Relations of Homo sapiens RPS10-NUDT3 in Comparative Toxicogenomics Database, through Pathway Commons

RPS10-NUDT3 is affected by Indeno[1,2,3-cd]pyrene [PMID 32251684]; cisplatin [PMID 27392435]; crocidolite asbestos [PMID 29553831]; iron dichloride [PMID 35984750]; ivermectin [PMID 32959892].